APLF
Type: protein
Organism: Homo sapiens
Identifier: Q8IW19
Protein name: Aprataxin and PNK-like factor

Curated causal relations that act on it:
1. ATM (Serine-protein kinase ATM) up-regulates the activity of APLF by phosphorylation.
  Evidence (PMID 18077224; Homo sapiens): We show that APLF undergoes ATM dependent hyperphosphorylation following IR and that APLF is directly phosphorylated by ATM in vitro.